iECUMN_1333: Pentose Phosphate Pathway
Organism: Escherichia coli UMN026
12 reactions and 13 genes.

- D-Glucose 6-phosphate + NADP+ ⇌ 6-phospho-D-glucono-1,5-lactone + H+ + NADPH in the cytosol. Glucose 6-phosphate dehydrogenase (EC 1.1.1.363, 1.1.1.49), encoded by zwf [ECUMN_2149].
- 6-phospho-D-glucono-1,5-lactone + H2O → 6-Phospho-D-gluconate + H+ in the cytosol. 6-phosphogluconolactonase (EC 3.1.1.31), encoded by pgl [ECUMN_0852].
- 6-Phospho-D-gluconate → 2-Dehydro-3-deoxy-D-gluconate 6-phosphate + H2O in the cytosol. 6-phosphogluconate dehydratase (EC 4.2.1.12), encoded by edd [ECUMN_2148].
- 2-Dehydro-3-deoxy-D-gluconate 6-phosphate → Glyceraldehyde 3-phosphate + Pyruvate in the cytosol. 2-dehydro-3-deoxy-phosphogluconate aldolase (EC 4.1.2.14, 4.1.2.55), encoded by eda [ECUMN_2147].
- Glyceraldehyde 3-phosphate + Sedoheptulose 7-phosphate ⇌ D-Erythrose 4-phosphate + D-Fructose 6-phosphate in the cytosol. Transaldolase (EC 2.2.1.2), encoded by talA [ECUMN_2776] or talB [ECUMN_0009].
- Sedoheptulose 1,7-bisphosphate ⇌ Dihydroxyacetone phosphate + D-Erythrose 4-phosphate in the cytosol. Sedoheptulose 1,7-bisphosphate D-glyceraldehyde-3-phosphate-lyase (EC 4.1.2.13), encoded by fbaA [ECUMN_3270].
- D-Erythrose 4-phosphate + D-Xylulose 5-phosphate ⇌ D-Fructose 6-phosphate + Glyceraldehyde 3-phosphate in the cytosol. Transketolase (EC 2.2.1.1), encoded by tktB [ECUMN_2777].
- Alpha-D-Ribose 5-phosphate + D-Xylulose 5-phosphate ⇌ Glyceraldehyde 3-phosphate + Sedoheptulose 7-phosphate in the cytosol. Transketolase (EC 2.2.1.1), encoded by tktB [ECUMN_2777].
- ATP + Sedoheptulose 7-phosphate → ADP + H+ + Sedoheptulose 1,7-bisphosphate in the cytosol. Phosphofructokinase (s7p) (EC 2.7.1.11), encoded by pfkA [ECUMN_4444].
- 6-Phospho-D-gluconate + NADP+ → CO2 + NADPH + D-Ribulose 5-phosphate in the cytosol. Phosphogluconate dehydrogenase (EC 1.1.1.44, 1.1.1.351), encoded by gnd [ECUMN_2371].
- D-Ribulose 5-phosphate ⇌ D-Xylulose 5-phosphate in the cytosol. Ribulose 5-phosphate 3-epimerase (EC 5.1.3.1), encoded by sgcE [ECUMN_4900] or rpe [ECUMN_3844].
- Alpha-D-Ribose 5-phosphate ⇌ D-Ribulose 5-phosphate in the cytosol. Ribose-5-phosphate isomerase (EC 5.3.1.6), encoded by rpiA [ECUMN_3255].